Physiome JSim model: Demir99_0

MODEL NUMBER: 0314 MODEL NAME: Demir99 SHORT DESCRIPTION: Single Cell action potential of rabbit sinoatrial node modulated by acetyl choline by Demir, Clark, Giles 1999 from CellML source END DETAILED DESCRIPTION:
NOTA BENE: The model parameter and variable units were revised so that the model could be compiled with "unit conversion on;"
(ABSTRACT) We have extended our compartmental model [Am. J. Physiol. 266 (Cell Physiol. 35): C832-C852, 1994] of the single rabbit sinoatrial node (SAN) cell so that it can simulate cellular responses to bath applications of ACh and isoprenaline as well as the effects of neuronally released ACh. The model employs three different types of muscarinic receptors to explain the variety of responses observed in mammalian cardiac pacemaking cells subjected to vagal stimulation. The response of greatest interest is the ACh-sensitive change in cycle length that is not accompanied by a change in action potential duration or repolarization or hyperpolarization of the maximum diastolic potential. In this case, an AChsensitiveK ! current is not involved.Membrane hyperpolarization occurs in response to much higher levels of vagal stimulation, and this response is also mimicked by the model. Here, an ACh-sensitive K+ current is involved. The wellknown phase-resetting response of the SAN cell to single and periodically applied vagal bursts of impulses is also simulated in the presence and absence of the "beta-agonist isoprenaline. Finally, the responses of the SAN cell to longer continuous trains of periodic vagal stimulation are simulated, and this can result in the complete cessation of pacemaking. Therefore, thismodel is 1) applicable over the full range of intensity and pattern of vagal input and 2) can offer biophysically based explanations for many of the phenomena associated with the autonomic control of cardiac pacemaking.
Run loops to see that adding Acetyl choline, ACh, slows the rate of action potential generation, and even stops the depolarization.
KEY WORDS: action potential simulation, isoprenaline, muscarinic receptors, junctional receptor, extrajunctional receptor, phase sensitivity, phase-response curve, steady-state entrainment, cardiac pacemaker cell, whole cell voltage clamp, Hodgkin-Huxley model, Publication
REFERENCES:
Demir, S., J. Clark, C. Murphey, and W. Giles. A mathematical model of a rabbit sinoatrial node cell. Am. J. Physiol. Cell Physiol. 266: C832-C852, 1994.
Demir, Semahat S., John W. Clark, and Wayne R.Giles. Parasympathetic modulation of sinoatrial node pacemaker activity in rabbit heart: a unifying model. Am J Physiol Heart Circ 276: H2221-H2244, 1999.
Pandit SV, Clark RB, Giles WR, and Demir SS. A mathematical model of action potential heterogeneity in adult rat left ventricular myocytes. Biophys J 81: 3029-3051, 2001.
Kurata, Yasutaka, Ichiro Hisatome, Sunao Imanishi,and Toshishige Shibamoto. Dynamical description of sinoatrial node pacemaking: improved mathematical model for primary pacemaker cell. Am J Physiol Heart Circ Physiol 283: H2074-H2101, 2002.
REVISION HISTORY: Revised by GR 03/11/2011 Units extensively corrected so model now runs with "unit conversion on;"
JSim SOFTWARE COPYRIGHT AND REQUEST FOR ACKNOWLEDGMENT OF USE:
JSim software was developed with support from NIH grants HL088516, and HL073598. Please cite these grants in any publication for which this software is used and send one reprint of published abstracts or articles to the address given below. Academic use is unrestricted. Software may be copied so long as this copyright notice is included.
Contact Information:
The National Simulation Resource, Director J. B. Bassingthwaighte, Department of Bioengineering, University of Washington, Seattle, WA 98195-5061


Rules and equations
- d(a)/dt = beta_a * (1 - a) - alpha_a * a
- alpha_a = 17 * exp((V + 40) / s1 * 0.0133)
- beta_a = 12.32 / (1 + 0.0042 / ACh)
- d(K_i)/dt = (i_NaK * 2 - (i_K + i_f_K + i_B_K)) / (F * V_i)
- E_Ca = R * T / F * ln(Ca_c / Ca_i) * 0.5
- F_ACh_bNa = 1 - ACh / (ACh + 0.5)
- i_f_Na = g_f_Na * y^2 * (V - 75)
- i_f_K = g_f_K * y^2 * (V + 85)
- d(y)/dt = (y_infinity - y) / tau_y
- d(Ca_Calmod)/dt = 1 * phi_C
- y_infinity = 1 / (1 + exp((V - V_half) / 9))
- d(Ca_Trop)/dt = 1 * phi_TC
- d(Ca_Mg_Trop)/dt = 1 * phi_TMgC
- d(Mg_Mg_Trop)/dt = 1 * phi_TMgM
- phi_C = 129000 * Ca_i * (1 - 1 * Ca_Calmod) - 307 * Ca_Calmod
- phi_TC = 50500 * Ca_i * (1 - Ca_Trop * 1) - 252 * Ca_Trop
- phi_TMgC = 129000 * Ca_i * (1 - 1 * (Ca_Mg_Trop + Mg_Mg_Trop)) - 4.25 * Ca_Mg_Trop
- V_half = 20.5 / (1 + exp((cAMP - 0.0034) / 0.0005 * (-1))) - 78.56
- tau_y = 1 / (exp((V + 54.06) / 24.33 * (-1)) * 1.6483 + 14.0106 / (0.7 + exp((V + 60) / 5.5 * (-1))))
- F_cAMP_NaK = 1.6 / (1 + exp((cAMP - 0.00375) / 0.00015 * (-1))) + 0.99
- d(Na_i)/dt = (i_NaK * 3 + i_NaCa * 3 + i_B_Na + i_f_Na + i_Na) / (F * V_i) * (-1)
- phi_TMgM = 1290 * Mg_i * (1 - 1 * (Ca_Mg_Trop + Mg_Mg_Trop)) - 429 * Mg_Mg_Trop
- d(K_c)/dt = (K_b - K_c) / tau_p + (i_NaK * (-2) + i_K + i_B_K + i_f_K) / (F * V_c)
- phi_B = F_C + F_TC + F_TMgC
- F_C = phi_C * 0.09
- F_TC = phi_TC * 0.031
- F_TMgC = phi_TMgC * 0.062
- V_i = Vol * 0.465
- i_up = (alpha_up * Ca_i - beta_up * Ca_up * K1) / K2
- i_rel = alpha_rel * (F2 / (F2 + 0.25))^2 * Ca_rel
- V_c = Vol * 0.136
- d(Ca_up)/dt = (i_up - i_tr) / (V_up * F) * 0.5
- d(Ca_rel)/dt = (i_tr - i_rel) / (V_rel * F) * 0.5 - 11.48 * phi_Calse
- i_tr = (Ca_up - Ca_rel) * F * V_up / 0.06418 * 2
- K1 = k_cyca * k_xcs / k_SRCa
- K2 = Ca_i + Ca_up * K1 + k_cyca * k_xcs + k_cyca
- r_act = 1 * (exp((V - 40) * 0.08 / s1^2) * 240 + (Ca_i / (Ca_i + k_rel))^4 * 240)
- r_inact = 1 * (40 + (Ca_i / (Ca_i + k_rel))^4 * 240)
- d(Ca_Calse)/dt = 1 * phi_Calse
- i_Ca_T = g_Ca_T * d_T * f_T * (V - E_Ca_T)
- phi_Calse = 770 * Ca_rel * (1 - Ca_Calse * 1) - 641 * Ca_Calse
- i_Ca_L = g_Ca_L * (f_L * d_L + d_L_infinity * 0.095) * (V - E_Ca_L)
- i_K = g_K * P_a * P_i * (V - E_K)
- d(F1)/dt = 0.96 * F3 - r_act * F1
- i_f = i_f_Na + i_f_K
- i_B = i_B_Na + i_B_Ca + i_B_K
- d(F2)/dt = r_act * F1 - r_inact * F2
- i_NaK = {(2 - F_cAMP_NaK) * i_NaK_max * (Na_i / (K_m_Na + Na_i))^3 * (K_c / (K_m_K + K_c))^2 / (1.5 + exp((V + 60) / 40 * (-1))) * 1.6 if Ca_i < 0.00015; otherwise F_cAMP_NaK * i_NaK_max * (Na_i / (K_m_Na + Na_i))^3 * (K_c / (K_m_K + K_c))^2 / (1.5 + exp((V + 60) / 40 * (-1))) * 1.6}
- i_NaCa = K_NaCa * (Na_i^3 * Ca_c * exp(V / s1 * gamma * 0.03743) - Na_c^3 * Ca_i * exp(V / s1 * (gamma - 1) * 0.03743)) / (1 + d_NaCa * (Ca_i * Na_c^3 + Ca_c * Na_i^3))
- d(F3)/dt = r_inact * F2 - 0.96 * F3
- i_Ca_P = i_Ca_P_max * Ca_i / (Ca_i + 0.0004)
- V_up = V_i * 0.01166
- i_K_ACh = a * I_K_ACh
- V_rel = V_i * 0.001296
- E_Na = R * T / F * ln(Na_c / Na_i)
- d(Na_c)/dt = (Na_b - Na_c) / tau_p + (i_Na + i_NaCa * 3 + i_NaK * 3 + i_B_Na + i_f_Na) / (F * V_c)
- F_ACh_Na = 1 - ACh / (ACh + 0.001)
- d(m)/dt = (m_infinity - m) / tau_m
- d(h1)/dt = (h1_infinity - h1) / tau_h1
- d(h2)/dt = (h2_infinity - h2) / tau_h2
- m_infinity = alpha_m / (alpha_m + beta_m)
- tau_m = 1 / (alpha_m + beta_m) + 1.5e-05
- alpha_m = 824 * (V + 51.9) / (exp((V + 51.9) / 8.9 * (-1)) - 1) * (-1)
- beta_m = 32960 * exp((V + 51.9) / 8.9 * (-1))
- h1_infinity = alpha_h1 / (alpha_h1 + beta_h1)
- h2_infinity = h1_infinity
- tau_h1 = 1 / (alpha_h1 + beta_h1)
- tau_h2 = tau_h1 * 20
- alpha_h1 = 165 * exp((V + 101.3) / 12.6 * (-1))
- d(V)/dt = (i_Na + i_Ca_T + i_Ca_L + i_K + i_f + i_B + i_NaK + i_NaCa + i_Ca_P + i_K_ACh) / Cm * (-1)
- FoRT = F / (R * T)
- i_Na = F_ACh_Na * P_Na * m^3 * h1 * h2 * Na_c * V * F^2 / (R * T) * (exp((V - E_Na) * F / (R * T)) - 1) / (exp(V * F / (R * T)) - 1)
- beta_h1 = 12360 / (exp((V + 101.3) / 12.6 * (-1)) * 320 + 1)
- g_Ca_L = g_Ca_L_cont * F_cAMP_CaL
- F_cAMP_CaL = (1 + cAMP / (cAMP + 0.0065) * 4.5) * 0.4 + 0.03157
- d(cAMP)/dt = K_ADC * (1 + Iso / (Iso + Km_Iso) - P_M2_ADC * ACh / (P_M2_ADC * ACh + Km_ACh)) - V_PDE * cGMP * cAMP / (cAMP + K_PDE * cGMP)
- d(d_L)/dt = (d_L_infinity - d_L) / tau_d_L
- d_L_infinity = 1 / (1 + exp((V + 14.1) / 6 * (-1)))
- d(f_L)/dt = (f_L_infinity - f_L) / tau_f_L
- alpha_d_L = 28.39 * (V + 35) / (exp((V + 35) / 2.5 * (-1)) - 1) * (-1) + 84.9 * V / (exp(0.208 * V * (-1)) - 1) * (-1)
- beta_d_L = 11.43 * (V - 5) / (exp((V - 5) / s1 * 0.4) - 1)
- tau_d_L = 1 / (alpha_d_L + beta_d_L)
- alpha_f_L = 3.75 * (V + 28) / (exp((V + 28) / 4) - 1)
- beta_f_L = 30 / (1 + exp((V + 28) / 4 * (-1)))
- f_L_infinity = 1 / (1 + exp((V + 30) / 5))
- tau_f_L = 1 / (alpha_f_L + beta_f_L)
- d(d_T)/dt = (d_T_infinity - d_T) / tau_d_T
- d(f_T)/dt = (f_T_infinity - f_T) / tau_f_T
- alpha_d_T = 1068 * exp((V + 26.3) / 30)
- beta_d_T = 1068 * exp((V + 26.3) / 30 * (-1))
- d_T_infinity = 1 / (1 + exp((V + 26.3) / 6 * (-1)))
- tau_d_T = 1 / (alpha_d_T + beta_d_T)
- alpha_f_T = 15.3 * exp((V + 61.7) / 83.3 * (-1))
- beta_f_T = 15 * exp((V + 61.7) / 15.38)
- f_T_infinity = 1 / (1 + exp((V + 61.7) / 5.6))
- tau_f_T = 1 / (alpha_f_T + beta_f_T)
- g_K = F_cAMP_K * 0.00693 * 1 * (K_b / 1)^0.59
- F_cAMP_K = (1 + cAMP / (cAMP + 0.009) * 2.6129) * 0.62 - 0.025
- E_K = R * T / F * ln(K_c / K_i)
- d(P_a)/dt = (P_a_infinity - P_a) / tau_P_a
- d(Ca_i)/dt = (i_NaCa * 2 + i_rel - (i_Ca_L + i_Ca_T + i_Ca_P + i_B_Ca + i_up)) / (V_i * F) * 0.5 - phi_B * 1
- d(Ca_c)/dt = (Ca_b - Ca_c) / tau_p + (i_NaCa * (-2) + i_Ca_L + i_Ca_T + i_Ca_P + i_B_Ca) / (F * V_c) * 0.5
- I_K_ACh = g_K_ACh * (V - E_K)
- g_K_ACh = P_M2_KACh * g_K_ACh_base
- d(P_i)/dt = alpha_P_i * (1 - P_i) - beta_P_i * P_i
- tau_P_a = 1 / (exp(V / s1 * 0.0398) * 17 + exp(V / s1 * (-0.051)) * 2.11)
- P_a_infinity = 1 / (1 + exp((V + 5.1) / 7.4 * (-1)))
- alpha_P_i = 100 * exp(V / s1 * (-0.0183))
- beta_P_i = 656 * exp(V / s1 * 0.00942)
- i_B_Na = F_ACh_bNa * g_B_Na * (V - E_Na)
- i_B_Ca = g_B_Ca * (V - E_Ca)
- i_B_K = g_B_K * (V - E_K)
- P_M2_KACh = {1.026 / (1 + exp((f_Vagal + 11.05) / 7.5095 * (-1))) - 0.99 if f_Vagal < 100 and f_Vagal > 25; otherwise 0.0006}

Parameters
k_xcs = 0.9; g_B_Ca = 3.64e-05 microS; K_PDE = 6; beta_up = 0.072 nanoA; Ca_Calse = 0.952873 millimolar; g_B_K = 6.94e-05 microS; Ca_rel = 16.8502 millimolar; K_m_K = 0.621 millimolar; g_B_Na = 0.00016 microS; alpha_rel = 0.5 nanoA per millimolar; f_T = 0.194511; Ca_i = 0.000378702 millimolar
i_Ca_P_max = 0.02869 nanoA; d_T = 0.0201211; f_L = 0.98651; Ca_c = 2.00474 millimolar; Ca_b = 2 millimolar; K_m_Na = 5.46 millimolar; d_L = 0.00257277; F3 = 0.885915; F2 = 0.000759421; alpha_up = 0.08 nanoA; F1 = 0.113325; ACh = 0 millimolar
Iso = 0 millimolar; E_Ca_T = 45 millivolt; Mg_i = 2.5 millimolar; E_Ca_L = 46.4 millivolt; Cm = 5.5e-05 microF; P_i = 0.377773; P_a = 0.0230228; k_SRCa = 22 millimolar; K_NaCa = 1.248e-05 nanoA/mM^4; Km_ACh = 0.00014 millimolar; k_cyca = 5e-05 millimolar; f_Vagal = 200 per second
Km_Iso = 0.00014 millimolar; P_Na = 0.00344 mm^3/sec; gamma = 0.5; h2 = 0.00206546; h1 = 0.0013869; Ca_Calmod = 0.141168 millimolar; P_M2_ADC = 0.02; Ca_Trop = 0.073314 millimolar; Na_i = 9.70162 millimolar; s1 = 1 millivolt; Na_c = 139.999 millimolar; Na_b = 140 millimolar
K_ADC = 0.008 millimolar per second; y = 0.0922778; Mg_Mg_Trop = 0.209705 millimolar; m = 0.250113; g_f_K = 0.0128821 microS; Ca_Mg_Trop = 0.761855 millimolar; a = 0; tau_p = 0.01 second; V = -49.541 millivolt; T = 310 kelvin; R = 8314.47 joule per kilomole kelvin; i_NaK_max = 0.2192 nanoA
d_NaCa = 0.0001 per millimolar 4; F = 96485.3 coulomb per mole; g_Ca_L_cont = 0.02115 microS; K_i = 140.735 millimolar; cGMP = 0.002 millimolar; K_c = 5.38901 millimolar; K_b = 5.4 millimolar; k_rel = 0.004 millimolar; g_f_Na = 0.0067478 microS; cAMP = 0.003 millimolar; V_PDE = 20 per second; Vol = 3.497e-06 mm cubed
g_Ca_T = 0.02521 microS; g_K_ACh_base = 0.007833 microS; Ca_up = 16.9531 millimolar